# hsa-miR-154
Organism: Homo sapiens
Identifier: MIMAT0000452

Regulation collected from pathway and interaction resources:
HNF4A (Hepatocyte nuclear factor 4-alpha) induces transcription of hsa-miR-154 [TransmiR; PMID 23775631]